acifluorfen
Gallus gallus, Comparative Toxicogenomics Database, MeSH C018425

Interactions in context:
- BCL2L1 protein results in decreased susceptibility to acifluorfen (PMID 15475374)
